Pathway figure: Rapid Detection and Inhibition of SARS‐CoV‐2‐Spike Mutation‐Mediated Microthrombosis
Paper: Rapid Detection and Inhibition of SARS‐CoV‐2‐Spike Mutation‐Mediated Microthrombosis. Sandro Satta, et al. Adv Sci (Weinh). 2021 Dec;8(23):2103266. PMC8646611, F5
Possible Homo sapiens genes, matched automatically to the figure's text: HRG, FGG, CCL2, IL6, SELP, APOA1, F13A1, FGA, ALB, FURIN, SERPINE1, SP1, ITGA2B, APP, HMOX1, TLR4, TLR2, CXCR4

Caption: Network visualization with the central panel depicts a force‐directed gene‐gene network in 3D space. Graph clusters from OmicsNET reveal unique difference networks between the intersection of COVID‐19 disease‐type constructed networks and each type‐specific network with the genes shared by Spike. KEGG pathway analysis was performed for the multiomics layered network (mRNA, neighboring genes, OmicsNet). We revealed that the majority of the overrepresented biological processes following SARS‐CoV‐2 infection were regulated by the Toll‐like receptor signaling, inflammasome activation, intrinsic coagulation pathway, and signaling by Interleukins. COVID‐19‐induced cytokine storm leads to systemic complications and multiorgan damage (see Figure and Table , Supporting Information). Blue/gray main nodes and blue neighbor nodes show gene involved in blood coagulation signaling pathways.
